# fucoidan degradation locus of Neorhodopirellula lusitana (PUL0777)

Experimentally studied polysaccharide utilization locus (dbCAN-PUL).
Substrate: fucoidan
Direction: degradation
Organism: Neorhodopirellula lusitana
Genome: NZ_CAWLDM010000001.1, 825302-866107
Loci: ACI5KW_RS03060-ACI5KW_RS03180
Evidence: RNA-seq, differential gene expression, HPAEC-PAD, SDS-PAGE, para-hydroxybenzoic acid (PAHBAH) assay, reducing-sugar assay, Carbohydrate Polyacrylamide Gel Electrophoresis (C-PAGE), enzyme activity assay 
PMID: 39738071
CAZyme families: GH141,GH29
Paper: Mechanisms of recalcitrant fucoidan breakdown in marine Planctomycetota. 39738071, Nat Commun. 2024 Dec 30;15(1):10906. doi: 10.1038/s41467-024-55268-w.

Marine brown algae produce the highly recalcitrant polysaccharide fucoidan, contributing to long-term oceanic carbon storage and climate regulation. Fucoidan is degraded by specialized heterotrophic bacteria, which promote ecosystem function and global carbon turnover using largely uncharacterized mechanisms. Here, we isolate and study two Planctomycetota strains from the microbiome associated with the alga Fucus spiralis, which grow efficiently on chemically diverse fucoidans. One of the strains appears to internalize the polymer, while the other strain degrades it extracellularly. Multi-omic approaches show that fucoidan breakdown is mediated by the expression of divergent polysaccharide utilization loci, and endo-fucanases of family GH168 are strongly upregulated during fucoidan digestion. Enzymatic assays and structural biology studies reveal how GH168 endo-fucanases degrade various fucoidan cores from brown algae, assisted by auxiliary hydrolytic enzymes. Overall, our results provide insights into fucoidan processing mechanisms in macroalgal-associated bacteria.

Genes in order:

ACI5KW_RS03055, 1-4 (-): cyclase family protein
ACI5KW_RS03060, 1-1263 (-): transporter, TC 2.A.1.82.4
ACI5KW_RS03065, 1470-2390 (+): transcription factor, HTH_1,DBD-SUPERFAMILY + 0040266
ACI5KW_RS03070, 2581-5292 (-): hypothetical protein
ACI5KW_RS03075, 5323-6933 (-): VWA domain-containing protein
ACI5KW_RS03080, 8211-9656 (-): sulfatase
ACI5KW_RS03085, 9725-11083 (-): sulfatase
ACI5KW_RS03090, 11358-12836 (-): arylsulfatase
ACI5KW_RS03095, 12955-14469 (-): sulfatase-like hydrolase/transferase
ACI5KW_RS03100, 14542-15891 (-): sulfatase
ACI5KW_RS03105, 16254-17873 (-): sulfatase-like hydrolase/transferase
ACI5KW_RS03110, 18240-20093 (-): CAZyme, GH29
ACI5KW_RS03115, 20252-20431 (-): hypothetical protein
ACI5KW_RS03120, 20449-21828 (-): sulfatase
ACI5KW_RS03125, 22088-24484 (-): DUF1592 domain-containing protein
ACI5KW_RS03130, 24563-25834 (-): DUF1552 domain-containing protein
ACI5KW_RS03135, 25990-27501 (-): CAZyme, GH29
ACI5KW_RS03140, 27992-28153 (-): hypothetical protein
ACI5KW_RS03145, 28234-29484 (-): signal transduction protein, SBP_bac_10
ACI5KW_RS03150, 29580-31316 (-): signal transduction protein, FecR
ACI5KW_RS03155, 31317-31844 (-): signal transduction protein, Sigma70_r2,Sigma70_r4_2
ACI5KW_RS03160, 32397-33944 (-): sulfatase
ACI5KW_RS03165, 34042-35193 (-): alpha/beta hydrolase fold domain-containing protein
ACI5KW_RS03170, 35245-37401 (-): CAZyme, GH141
ACI5KW_RS03175, 38094-40103 (+): sensor histidine kinase
ACI5KW_RS03180, 40114-40806 (+): transcription factor, GerE,GerE,DBD-SUPERFAMILY + 0041905